A human signalling or metabolic network element (an asterisk marks a variant)

Definition:
APP* -> Abeta -> CHRNA7 -> Ca2+ -> CAPN -> CDK5R1 -- CDK5 -> MAPT -| CxI -> Q

Steps:
1) APP* leads to Abeta (Amyloid beta protein 42, Amyloid beta protein 40).
2) Abeta activates CHRNA7.
3) CHRNA7 leads to Ca2+ (Calcium cation).
4) Ca2+ activates CAPN (CAPN1, CAPN2).
5) CAPN activates CDK5R1.
6) CDK5R1 binds CDK5.
7) CDK5 activates MAPT.
8) MAPT inhibits CxI (MT-ND1+MT-ND2+MT-ND3+MT-ND4+MT-ND5+MT-ND6+NDUFS1+NDUFS2+NDUFS3+NDUFS4+NDUFS5+NDUFS6+NDUFS7+NDUFS8+NDUFV1+NDUFV2+NDUFV3+NDUFA1+NDUFA2+NDUFA3+COXFA4+NDUFA5+NDUFA6+NDUFA7+NDUFA8+NDUFA9+NDUFA10+NDUFAB1+NDUFA11+NDUFA12+NDUFA13+NDUFB1+NDUFB2+NDUFB3+NDUFB4+NDUFB5+NDUFB6+NDUFB7+NDUFB8+NDUFB9+NDUFB10+NDUFB11+NDUFC1+NDUFC2).
9) CxI leads to Q (Ubiquinone).

Variants:
* 351v1 (APP*)  APP mutation

Metabolites:
* Beta-amyloid protein 42 (C16515)
* Beta-amyloid protein 40 (C16514)
* Calcium cation (C00076)
* Ubiquinone (C00399)

Genes:
* APP; amyloid beta precursor protein (GeneID 351)
* CHRNA7; cholinergic receptor nicotinic alpha 7 subunit (GeneID 1139)
* CAPN1; calpain 1 (GeneID 823)
* CAPN2; calpain 2 (GeneID 824)
* CDK5R1; cyclin dependent kinase 5 regulatory subunit 1 (GeneID 8851)
* CDK5; cyclin dependent kinase 5 (GeneID 1020)
* MAPT; microtubule associated protein tau (GeneID 4137)
* ND1; NADH dehydrogenase, subunit 1 (complex I) (GeneID 4535)
* ND2; MTND2 (GeneID 4536)
* ND3; NADH dehydrogenase, subunit 3 (complex I) (GeneID 4537)
* ND4; NADH dehydrogenase, subunit 4 (complex I) (GeneID 4538)
* ND5; NADH dehydrogenase, subunit 5 (complex I) (GeneID 4540)
* ND6; NADH dehydrogenase, subunit 6 (complex I) (GeneID 4541)
* NDUFS1; NADH:ubiquinone oxidoreductase core subunit S1 (GeneID 4719)
* NDUFS2; NADH:ubiquinone oxidoreductase core subunit S2 (GeneID 4720)
* NDUFS3; NADH:ubiquinone oxidoreductase core subunit S3 (GeneID 4722)
* NDUFS4; NADH:ubiquinone oxidoreductase subunit S4 (GeneID 4724)
* NDUFS5; NADH:ubiquinone oxidoreductase subunit S5 (GeneID 4725)
* NDUFS6; NADH:ubiquinone oxidoreductase subunit S6 (GeneID 4726)
* NDUFS7; NADH:ubiquinone oxidoreductase core subunit S7 (GeneID 374291)
* NDUFS8; NADH:ubiquinone oxidoreductase core subunit S8 (GeneID 4728)
* NDUFV1; NADH:ubiquinone oxidoreductase core subunit V1 (GeneID 4723)
* NDUFV2; NADH:ubiquinone oxidoreductase core subunit V2 (GeneID 4729)
* NDUFV3; NADH:ubiquinone oxidoreductase subunit V3 (GeneID 4731)
* NDUFA1; NADH:ubiquinone oxidoreductase subunit A1 (GeneID 4694)
* NDUFA2; NADH:ubiquinone oxidoreductase subunit A2 (GeneID 4695)
* NDUFA3; NADH:ubiquinone oxidoreductase subunit A3 (GeneID 4696)
* NDUFA4; NDUFA4 mitochondrial complex associated (GeneID 4697)
* NDUFA5; NADH:ubiquinone oxidoreductase subunit A5 (GeneID 4698)
* NDUFA6; NADH:ubiquinone oxidoreductase subunit A6 (GeneID 4700)
* NDUFA7; NADH:ubiquinone oxidoreductase subunit A7 (GeneID 4701)
* NDUFA8; NADH:ubiquinone oxidoreductase subunit A8 (GeneID 4702)
* NDUFA9; NADH:ubiquinone oxidoreductase subunit A9 (GeneID 4704)
* NDUFA10; NADH:ubiquinone oxidoreductase subunit A10 (GeneID 4705)
* NDUFAB1; NADH:ubiquinone oxidoreductase subunit AB1 (GeneID 4706)
* NDUFA11; NADH:ubiquinone oxidoreductase subunit A11 (GeneID 126328)
* NDUFA12; NADH:ubiquinone oxidoreductase subunit A12 (GeneID 55967)
* NDUFA13; NADH:ubiquinone oxidoreductase subunit A13 (GeneID 51079)
* NDUFB1; NADH:ubiquinone oxidoreductase subunit B1 (GeneID 4707)
* NDUFB2; NADH:ubiquinone oxidoreductase subunit B2 (GeneID 4708)
* NDUFB3; NADH:ubiquinone oxidoreductase subunit B3 (GeneID 4709)
* NDUFB4; NADH:ubiquinone oxidoreductase subunit B4 (GeneID 4710)
* NDUFB5; NADH:ubiquinone oxidoreductase subunit B5 (GeneID 4711)
* NDUFB6; NADH:ubiquinone oxidoreductase subunit B6 (GeneID 4712)
* NDUFB7; NADH:ubiquinone oxidoreductase subunit B7 (GeneID 4713)
* NDUFB8; NADH:ubiquinone oxidoreductase subunit B8 (GeneID 4714)
* NDUFB9; NADH:ubiquinone oxidoreductase subunit B9 (GeneID 4715)
* NDUFB10; NADH:ubiquinone oxidoreductase subunit B10 (GeneID 4716)
* NDUFB11; NADH:ubiquinone oxidoreductase subunit B11 (GeneID 54539)
* NDUFC1; NADH:ubiquinone oxidoreductase subunit C1 (GeneID 4717)
* NDUFC2; NADH:ubiquinone oxidoreductase subunit C2 (GeneID 4718)

This network is Mutation-caused aberrant Abeta to electron transfer in Complex I.
KEGG network element N00997, Homo sapiens
Type: Variant

Network maps:
* Oxidative phosphorylation (nt06418)
* Alzheimer disease (nt06460)

Pathways:
* Alzheimer disease (hsa05010)

Diseases:
* Alzheimer disease (H00056)

References:
* Wasser CR and Herz J. Reelin: Neurodevelopmental Architect and Homeostatic Regulator of Excitatory Synapses. J Biol Chem 292:1330-1338 (2017) doi:10.1074/jbc.R116.766782
* Vargas LM et al. Amyloid-beta oligomers synaptotoxicity: The emerging role of EphA4/c-Abl signaling in Alzheimer's disease. Biochim Biophys Acta Mol Basis Dis 1864:1148-1159 (2018) doi:10.1016/j.bbadis.2018.01.023
* Hauptmann S et al. Mitochondrial dysfunction in sporadic and genetic Alzheimer's disease. Exp Gerontol 41:668-73 (2006) doi:10.1016/j.exger.2006.03.012
* Golpich M et al. Mitochondrial Dysfunction and Biogenesis in Neurodegenerative diseases: Pathogenesis and Treatment. CNS Neurosci Ther 23:5-22 (2017) doi:10.1111/cns.12655
* Shukla V et al. Deregulated Cdk5 activity is involved in inducing Alzheimer's disease. Arch Med Res 43:655-62 (2012) doi:10.1016/j.arcmed.2012.10.015
